Possible Homo sapiens genes, matched automatically to the figure's text: ACSS2, KRAS, CS, BRAF
Possible Mus musculus genes, matched automatically to the figure's text: Acss2, Kras, Cs, Braf

Caption: Catabolic pathways support metabolism during nutrient stress. Under conditions of nutrient deprivation and other stresses, tumorigenic mutations also reprogram metabolism to support cell survival. In particular, KRas stimulates autophagy and macropinocytosis and facilitates fatty acid uptake. Mutations in BRaf also lead to enhanced autophagy. p53 promotes NADPH production through the pentose phosphate pathway to maintain redox homeostasis. Acetate and branched-chain amino acids serve as alternative substrates to support metabolism. Oncogenic drivers are highlighted in green, while tumour suppressors are shown in red. Important metabolic enzymes are highlighted in blue. Classic cancer metabolic pathways are shown in orange, while emerging pathways and activities supporting cell proliferation are shown in purple. G6P, glucose-6-phosphate; PPP, pentose phosphate pathway; ribose-5P, ribose-5-phosphate; F6P, fructose-6-phosphate; TCA, tricarboxylic acid; α-KG, alpha-ketoglutarate; OAA, oxaloacetate; BCAA, branched-chain amino acid; CS, citrate synthase; ME, malic enzyme; ACSS2, acetyl-CoA synthetase 2.
Paper: Metabolic pathways promoting cancer cell survival and growth. Lindsey K. Boroughs, et al. Nat Cell Biol. 2015 Apr;17(4):351-359. PMC4939711, F2
Pathway figure: Catabolic pathways support metabolism during nutrient stress
